microRNA 92
KEGG ortholog K17008
Symbol: MIR92

[Pathways]
* MicroRNAs in cancer (map05206)

[Functional classification]
* KEGG Orthology (KO) > Brite Hierarchies > Protein families: signaling and cellular processes > Exosome
* KEGG Orthology (KO) > Brite Hierarchies > RNA family > Non-coding RNAs
* Exosome > Exosomal RNA > Exosomal RNA of breast milk
* Exosome > Exosomal RNA > Exosomal RNA of colorectal cancer cells
* Exosome > Exosomal RNA > Exosomal RNA of renal carcinoma cells
* Exosome > Exosomal RNA > Exosomal RNA of other cancer cells
* Non-coding RNAs > Other eukaryotic RNA > Micro RNA

[Genes in model organisms]
* Homo sapiens (human): MIR92A1, MIR92A2
* Mus musculus (house mouse): Mir92-2, Mir92-1
* Drosophila melanogaster (fruit fly): mir-92a
* Rattus norvegicus (rat): Mir92a2, Mir92a1
* Danio rerio (zebrafish): mir92a-1, mir92a-2

[References]
* Olive V et al. mir-17-92: a polycistronic oncomir with pleiotropic functions. Immunol Rev 253:158-66 (2013) doi:10.1111/imr.12054
